Reaction: 1,2-Diacyl-sn-glycerol(18:2(9Z,12Z)/18:3(6Z,9Z,12Z)) (MNXM1091557) + ATP (MNXM3) = 1-9,12-octadecadienoyl-2-6,9,12-octadecatrienoyl-sn-glycerol-3-phosphate (MNXM1093567) + ADP (MNXM40333)
Not balanced or not checked.
Compounds:
- 1,2-Diacyl-sn-glycerol(18:2(9Z,12Z)/18:3(6Z,9Z,12Z)) (MNXM1091557; biggM:12dgr182n6183n6)
- ATP (MNXM3; chebi:30616), C10H12N5O13P3, charge -4, SMILES NC1=NC=NC2=C1N=CN2[C@@H]1O[C@H](COP(=O)([O-])OP(=O)([O-])OP(=O)([O-])[O-])[C@@H](O)[C@H]1O
- 1-9,12-octadecadienoyl-2-6,9,12-octadecatrienoyl-sn-glycerol-3-phosphate (MNXM1093567; biggM:pa182n6183n6)
- ADP (MNXM40333; chebi:456216), C10H12N5O10P2, charge -3, SMILES NC1=NC=NC2=C1N=CN2[C@@H]1O[C@H](COP(=O)([O-])OP(=O)([O-])[O-])[C@@H](O)[C@H]1O

The same reaction in each source database:
- BiGG: ADP C10H12N5O10P2 + H+ + 1-9,12-octadecadienoyl-2-6,9,12-octadecatrienoyl-sn-glycerol-3-phosphate = ATP C10H12N5O13P3 + 1,2-Diacyl-sn-glycerol(18:2(9Z,12Z)/18:3(6Z,9Z,12Z))

Names: Diacylglycerol kinase(18:2(9Z,12Z)/18:3(6Z,9Z,12Z))

Source identifiers: BiGG DAGK_LNA_GLNA_c
MetaNetX MNXR155616
